MNXR144574: hexaprenyldihydroxybenzoate methyltransferase

Reaction: S-adenosyl-L-homocysteine (MNXM1102167) + ubiquinone-2 (MNXM723089) = S-adenosyl-L-methionine (MNXM1363767) + 3-demethylubiquinone-6 (MNXM1371923)
Not balanced or not checked.
Compounds:
- S-adenosyl-L-homocysteine (MNXM1102167; chebi:57856), C14H20N6O5S, charge 0, SMILES NC1=NC=NC2=C1N=CN2[C@@H]1O[C@H](CSCC[C@H]([NH3+])C(=O)[O-])[C@@H](O)[C@H]1O
- ubiquinone-2 (MNXM723089; chebi:46372), C19H26O4, charge 0, SMILES COC1=C(OC)C(=O)C(C/C=C(\C)CCC=C(C)C)=C(C)C1=O
- S-adenosyl-L-methionine (MNXM1363767; chebi:59789), C15H23N6O5S, charge 1, SMILES C[S+](CC[C@H]([NH3+])C(=O)[O-])C[C@H]1O[C@@H](N2C=NC3=C2N=CN=C3N)[C@H](O)[C@@H]1O
- 3-demethylubiquinone-6 (MNXM1371923; chebi:231821), C38H55O4, charge -1, SMILES COC1=C([O-])C(=O)C(C)=C(C/C=C(\C)CC/C=C(\C)CC/C=C(\C)CC/C=C(\C)CC/C=C(\C)CCC=C(C)C)C1=O
EC numbers: 2.1.1.114 (polyprenyldihydroxybenzoate methyltransferase)

The same reaction in each source database:
- ModelSEED rxn06113 (hexaprenyldihydroxybenzoate methyltransferase; R_R02175_c): S-Adenosyl-homocysteine + Q = S-Adenosyl-L-methionine + 2-Hexaprenyl-3-methyl-5-hydroxy-6-methoxy-1,4-benzoquinone
